Map3k7 (mitogen activated protein kinase kinase kinase 7)
Rattus norvegicus, PhosphoSitePlus kinase-substrate dataset

Notation: residue and position, then seven residues on each side, with modifiable residues in lower case

Substrates (1):
- Rcan1 (regulator of calcineurin 1): S94 QTLHIGssHLAPPNP in Calcipressin (in vivo and in vitro, human kinase); S136 YDLLYAIsKLGPGEK in Calcipressin (in vivo and in vitro, human kinase)
